EC 1.1.1.356: GDP-L-colitose synthase (BRENDA)
Reaction: GDP-beta-L-colitose + NAD(P)+ = GDP-4-dehydro-3,6-dideoxy-alpha-D-mannose + NAD(P)H + H+
Class: Oxidoreductases > Acting on the CH-OH group of donors > With NAD+ or NADP+ as acceptor
Synonyms: ColC
MetaCyc pathways: GDP-L-colitose biosynthesis

Protein:
- Yersinia pseudotuberculosis, Yersinia pseudotuberculosis VIA [Alam 2004]

Natural substrates and products:
- GDP-4-dehydro-3,6-dideoxy-alpha-D-mannose + NAD(P)H + H+ -> GDP-beta-L-colitose + NAD(P)+ (the enzyme is involved in GDP-L-fucose biosynthesis. L-Colitose is a 3,6-dideoxyhexose found in the O-antigen of Gram-negative lipopolysaccharides); Yersinia pseudotuberculosis, Yersinia pseudotuberculosis VIA [Alam 2004]

Substrates and products:
- GDP-4-dehydro-3,6-dideoxy-alpha-D-mannose + NADH + H+ -> GDP-beta-L-colitose + NAD+ (bifunctional enzyme catalyzing the C-5 epimerization of GDP-4-dehydro-3,6-dideoxy-D-mannose and the subsequent C-4 keto reduction of the resulting L-epimer to give GDP-L-colitose); Yersinia pseudotuberculosis, Yersinia pseudotuberculosis VIA [Alam 2004]
- GDP-4-dehydro-3,6-dideoxy-alpha-D-mannose + NADPH + H+ -> GDP-beta-L-colitose + NADP+ (the enzyme catalyzes the C-5 epimerization of GDP-4-dehydro-3,6-dideoxy-D-mannose and the subsequent C-4 keto reduction of the resulting L-epimer to give GDP-L-colitose. The stereochemical preference of ColC with regard to the transfer of one of the diastereotopic methylene hydrogens at C-4 of the dihydronicotinamide ring is established to be pro-S stereospecific); Yersinia pseudotuberculosis, Yersinia pseudotuberculosis VIA [Alam 2004]

Cofactors:
- NADH; Yersinia pseudotuberculosis [Alam 2004]
- NADPH; Yersinia pseudotuberculosis [Alam 2004]

KM:
- 0.075 mM for GDP-4-dehydro-3,6-dideoxy-alpha-D-mannose (pH 7.5, 37°C, cosubstrate: NADPH); Yersinia pseudotuberculosis [Alam 2004]
- 0.139 mM for GDP-4-dehydro-3,6-dideoxy-alpha-D-mannose (pH 7.5, 37°C, cosubstrate: NADH); Yersinia pseudotuberculosis [Alam 2004]

Subunits:
- homodimer (2 * 35234, calculated from sequence); Yersinia pseudotuberculosis [Alam 2004]
- homodimer (2 * 36000, SDS-PAGE); Yersinia pseudotuberculosis [Alam 2004]

Molecular weight:
- 35234 Da (2 * 35234, calculated from sequence); Yersinia pseudotuberculosis [Alam 2004]
- 36000 Da (2 * 36000, SDS-PAGE); Yersinia pseudotuberculosis [Alam 2004]

pH optimum:
- 7.5 (assay at); Yersinia pseudotuberculosis [Alam 2004]

Temperature optimum:
- 37 °C (assay at); Yersinia pseudotuberculosis [Alam 2004]

Storage:
- -80°C, stable for at least 6 months; Yersinia pseudotuberculosis [Alam 2004]

Purification:
- N-terminal His6-tagged ColC; Yersinia pseudotuberculosis [Alam 2004]

Names used:
- ColC; Yersinia pseudotuberculosis [Alam 2004]

References:
[Alam 2004] Alam, J.; Beyer, N.; Liu, H.W. Biosynthesis of colitose: expression, purification, and mechanistic characterization of GDP-4-keto-6-deoxy-D-mannose-3-dehydrase (ColD) and GDP-L-colitose synthase (ColC) (2004), Biochemistry, 43, 16450-16460.